EC 6.3.5.4: asparagine synthase (glutamine-hydrolysing) (BRENDA) (part 1 of 5)
Reaction: ATP + L-aspartate + L-glutamine + H2O = AMP + diphosphate + L-asparagine + L-glutamate
Class: Ligases > Forming carbon-nitrogen bonds > Carbon-nitrogen ligases with glutamine as amido-N-donor
Synonyms: More, Asparagine synthetase, L-Asparagine synthetase, Asparagine synthetase A, Asparagine synthetase (glutamine-hydrolysing), Synthetase, Asn (glutamine), Asparagine synthetase (glutamine), Asparagine synthetase (glutamine hydrolyzing), Asparagine synthetase B, AS-B, AsnB, L-asparaginase, Glutamine-dependent asparagine synthetase, TS11 cell cycle control protein, AS, AS-A, AsnA, HvAS1 protein, HvAS2 protein, type II asparagine synthetase, PVAS2, type I asparagine synthetase, PVAS1 protein, type -II asparagine synthetase, TaSN1, TaSN2, asparagine synthetase, glutamine-dependent, ASNS, AS1, ASNase, glutamine-dependent amidotransferase, Ste10, asparagine amidotransferase, NAS2, AsnS1, asparagine synthetase 2, AsnS2, AsnS3, AsnS4, asparagine synthetase 1, CaAS1, HvASN1, MLOC_63089, HvASN2, MLOC_75057, HvASN3, MLOC_37219, HvASN4, MLOC_72774, HvASN5, MLOC_44080, asparagine synthetase1, Os03g0291500, OsAS1, asparagine synthetase2, Os06g0265000, OsAS2, LiAS-A, bacterial type asparagine synthetase A, LDBPK_300470, ASN3, At5g10240, TaASN1, TaASN2, TaASN4
BRENDA pathways: aspartate and asparagine metabolism; glutamate and glutamine metabolism
KEGG pathways: Alanine, aspartate and glutamate metabolism; Biosynthesis of secondary metabolites; Cyanoamino acid metabolism
MetaCyc pathways: L-asparagine biosynthesis I; L-asparagine biosynthesis II; L-asparagine biosynthesis III (tRNA-dependent); L-citrulline biosynthesis; L-glutamate biosynthesis I; L-glutamine degradation I; ammonia assimilation cycle III; glutaminyl-tRNAgln biosynthesis via transamidation

Meister, A. Asparagine synthesis (1974), The Enzymes, 3rd Ed. (Boyer, P. D. , ed. ), 10, 561-580.
Organisms: Mammalia, Mus musculus, Rattus norvegicus
Substrates and products: ATP + L-Asp + L-Gln -> AMP + diphosphate + Asn + Glu [Mammalia, Mus musculus, Rattus norvegicus]; ATP + L-Asp + NH2OH -> AMP + diphosphate + beta-aspartylhydroxamate [Mus musculus, Rattus norvegicus]; ATP + L-Asp + NH3 -> AMP + diphosphate + Asn [Mus musculus, Rattus norvegicus]; ATP + L-Asp + NH3 -> AMP + diphosphate + Asn (NH4+) [Mammalia]
Metals and ions: Mg2+ (divalent metal ion required, Mg2+ more effective than Mn2+) [Rattus norvegicus]; Mg2+ (Km: 23.7) [Rattus norvegicus]
Inhibitors (-): aminomalonic acid (competitive versus L-Asp) [Mus musculus]; AMP [Mus musculus, Rattus norvegicus]; Asn [Mus musculus, Rattus norvegicus]; diphosphate [Mus musculus, Rattus norvegicus]; L-2-Amino-4-oxo-5-chloropentanoic acid [Mus musculus]
KM: 0.2 mM for ATP [Mus musculus]; 0.58 mM for L-Asp [Rattus norvegicus]; 0.9 mM for L-Asp [Mus musculus]; 1 mM for L-Gln [Mus musculus]; 1.1 mM for L-Gln [Rattus norvegicus]; 9 mM for NH4+ [Mus musculus]; 120 mM for NH4+ [Rattus norvegicus]
Source tissue: leukemia cell line [Mus musculus, Rattus norvegicus]; Novikoff hepatoma cell [Rattus norvegicus]
Molecular weight: 105000 Da (gel filtration) [Mus musculus]
pH optimum: 6.6-8 [Rattus norvegicus]; 7.6-8.2 [Mus musculus]

Reitzer, L.J.; Magasanik, B. Asparagine synthetases of Klebsiella aerogenes: properties and regulation of synthesis (1982), J. Bacteriol., 151, 1299-1313.
Organisms: Klebsiella aerogenes
Protein: the organism contains both enzymes EC 6.3.1.1. and EC 6.3.4.5. The gene asnA codes for NH4+-dependent Asn synthetases, EC 6.3.1.1, and the gene asnB codes for Gln-dependent Asn synthetase, EC 6.3.5.4
Natural substrates and products: Gln-dependent enzyme is essential for Asn synthesis when the nitrogen source is growth rate limiting
Substrates and products: ATP + L-Asp + L-Gln -> AMP + diphosphate + Asn + Glu; ATP + L-Asp + NH3 -> AMP + diphosphate + Asn
Inhibitors (-): 5-Chloro-4-oxo-L-norvaline; 6-diazo-5-oxo-L-norleucine; AMP; Asn; azaserine; diphosphate
KM: biphasic kinetic, linear portion near 0.5; 0.24 mM for ATP (ATP); 0.55 mM for Gln
Subunits: tetramer (4 * 57000, denaturing PAGE)
Molecular weight: 57000 Da (4 * 57000, denaturing PAGE); 230000 Da (gel filtration)
pH optimum: 6-8.5 (Gln-dependent activity)

Huber, T.A.; Streeter, J.G. Purification and properties of asparagine synthetase from soybean root nodules (1985), Plant Sci., 42, 9-17.
Organisms: Glycine max
Substrates and products: ATP + L-Asp + L-Gln -> AMP + diphosphate + Asn + Glu; ATP + L-Asp + NH3 -> AMP + diphosphate + Asn (NH4+); ATP + L-aspartate + L-glutamine + H2O -> AMP + diphosphate + L-asparagine + L-glutamate (ATP in form of MgATP2-)
KM: 0.076 mM for ATP; 0.16 mM for Gln; 1.24 mM for Asp
Source tissue: root nodule
pH optimum: 7.8-8.5 (broad optimum)
pH range: 7-9 (pH 7.0: about 45% of maximal activity, pH 9.0: about 90% of maximal activity)

Hongo, S.; Sato, T. Kinetic studies of asparagine synthetase from rat liver: role of Mg2+ in enzyme catalysis (1985), Arch. Biochem. Biophys., 238, 410-417.
Organisms: Rattus norvegicus
Reaction and mechanism: ATP + L-aspartate + L-glutamine + H2O = AMP + diphosphate + L-asparagine + L-glutamate (uni-uni-bi-ter ping-pong mechanism without abortive complexes. Gln binds first, followed by Glu release, and Asp and ATP bind in order followed by ordered release of diphosphate, AMP and Asn. In the presence of 0.5-2.0 mM excess Mg2+ over ATP the binding of substrates after the release of Glu is in a rapid equilibrium system)
Substrates and products: ATP + L-Asp + L-Gln -> AMP + diphosphate + Asn + Glu
Metals and ions: Mg2+ (forms a complex with ATP and modifies the reaction mechanism)
Inhibitors (-): AMP (product inhibition); Asn (product inhibition); Glu (product inhibition)
Source tissue: liver

Luehr, C.A.; Schuster, S.M. Purification and characterization of beef pancreatic asparagine synthetase (1985), Arch. Biochem. Biophys., 237, 335-346.
Organisms: Bos taurus
Substrates and products: ATP + L-Asp + L-Gln -> AMP + diphosphate + Asn + Glu
Metals and ions: Ca2+ (at 16.7 mM CaCl2 31% of the activation relative to MgCl2); Cl- (stimulation of the Gln-dependent reaction and glutaminase reaction. Inhibition of the NH4+-dependent reaction, competitive with respect to NH4+, with negative cooperativity); Co2+ (at 16.7 mM CoCl2 31% of the activation relative to MgCl2); FeCl2 (at 16.7 mM FeCl2 39% of the activation relative to MgCl2); Mg2+ (16.7 mM MgCl2, activates); Mn2+ (at 16.7 mM MnCl2 14% of the activation relative to MgCl2); Ni2+ (at 16.7 mM NiCl2 17% of the activation relative to MgCl2)
Inhibitors (-): Cl- (inhibition of the ammonia-dependent reaction, competitive with respect to ammonia, with negative cooperativity. Stimulation of the Gln-dependent and glutaminase reaction)
KM: 0.6 mM for Asp; 0.7 mM for ATP; 1.4 mM for Gln
Specific activity: 0.17 µmol/min/mg
Source tissue: pancreas
Subunits: x * 60000, SDS-PAGE
Molecular weight: 60000 Da (x * 60000, SDS-PAGE); 110000-120000 Da (HPLC gel filtration)
Purification: partial

Shelp, B.J.; Atkins, C.A. Subcellular location of enzymes of ammonia assimilation and asparagine synthesis in root nodules of Lupinus albus L. (1984), Plant Sci. Lett., 36, 225-230.
Organisms: Lupinus albus
Natural substrates and products: enzyme is involved in ammonia assimilation
Substrates and products: ATP + L-Asp + L-Gln -> AMP + diphosphate + Asn + Glu
Localisation: cytosol
Source tissue: root nodule

Unnithan, S.; Moraga, D.A.; Schuster, S.M. A high-performance liquid chromatography assay for asparagine synthetase (1984), Anal. Biochem., 136, 195-201.
Organisms: Bos taurus
Substrates and products: ATP + L-Asp + L-Gln -> AMP + diphosphate + Asn + Glu
Source tissue: pancreas
Application: analysis (high-performance liquid chromatography assay for Asn synthetase is an extremly sensitive and reliable method for assaying Asn synthetase)

Hongo, S.; Sato, T. Some molecular properties of asparagine synthetase from rat liver (1983), Biochim. Biophys. Acta, 742, 484-489.
Organisms: Rattus norvegicus
Substrates and products: ATP + L-Asp + L-Gln -> AMP + diphosphate + Asn + Glu
Source tissue: liver
Post-translational modification: not stained for carbohydrate by the periodic acid-Schiff procedure
Subunits: dimer (2 * 61000, SDS-PAGE after treatment with dimethyl suberimidate)
Molecular weight: 61000 Da (2 * 61000, SDS-PAGE after treatment with dimethyl suberimidate)
Storage: -20°C, inactivated after 3 months, reactivation by addition of dithiothreitol

Rognes, S.E. Anion regulation of lupin Asparagine+ synthetase: chloride activation of the glutamine-utilizing reactions (1980), Phytochemistry, 19, 2287-2293.
Organisms: Lupinus luteus
Substrates and products: ATP + L-Asp + L-Gln -> AMP + diphosphate + Asn + Glu; ATP + L-Asp + NH2OH -> AMP + diphosphate + beta-aspartylhydroxamate; ATP + L-Asp + NH3 -> AMP + diphosphate + Asn; enzyme has inherent glutaminase activity
Metals and ions: Br- (strong activation of Asn synthesis and Gln hydrolysis. The synthetase reactions with NH3 or NH2OH are only slightly stimulated); Cl- (strong activation of Asn synthesis and Gln hydrolysis, competitive activator with respect to Gln and a noncompetitive activator with respect to MgATP2- and Asp. Cl- changes the substrate saturation kinetics of Gln from negatively cooperative to normal hyperbolic and causes a 50fold increase in the affinity for Gln. Inherent glutaminase activity is enhanced 30fold. The synthetase reactions with NH4+ or NH2OH are only slightly stimulated); CN- (stimulates Asn synthesis and Gln hydrolysis); F- (stimulates Asn synthesis and Gln hydrolysis); I- (stimulates Asn synthesis and Gln hydrolysis); NO3- (stimulates Asn synthesis and Gln hydrolysis)
Inhibitors (-): 2-oxoglutarate (20 mM, 12-15% inhibition); oxaloacetate (20 mM, 40% inhibition); pyruvate (20 mM, 12-15% inhibition)
Source tissue: cotyledon (of seedlings)

Ramos, F.; Wiame, J.M. Two asparagine synthetases in Saccharomyces cerevisiae (1980), Eur. J. Biochem., 108, 373-377.
Organisms: Saccharomyces cerevisiae
Protein: 2 distinct Gln-dependent Asn synthetases
Substrates and products: ATP + L-Asp + L-Gln -> AMP + diphosphate + Asn + Glu
Localisation: cytosol

Milman, H.A.; Cooney, D.A.; Huang, C.Y. Studies on the mechanism of the glutamine-dependent reaction catalyzed by asparagine synthetase from mouse pancreas (1980), J. Biol. Chem., 255, 1862-1866.
Organisms: Mus musculus
Reaction and mechanism: ATP + L-aspartate + L-glutamine + H2O = AMP + diphosphate + L-asparagine + L-glutamate (hybrid uni uni bi ter ping pong Theorell-Chance mechanism where the glutaminase reaction occurs first and Asp binds to the enzyme before ATP in the sequential segment. Diphosphate is the first product released in the Theorell-Chance reaction, which is followed by the ordered release of AMP and Asn)
Substrates and products: ATP + L-Asp + L-Gln -> AMP + diphosphate + Asn + Glu
Inhibitors (-): AMP (noncompetitive versus ATP; poor inhibitor); Asn; diphosphate (competitive versus ATP); Glu (poor inhibitor; product inhibition)
Source tissue: pancreas

Davies, M.R.; Marshall, R.D. Some properties of L-asparagine synthetase of the L-asparaginase-resistant mouse lymphoma 6C3HED (1979), Biochem. Soc. Trans., 7, 174-176.
Organisms: Mus musculus
Substrates and products: ATP + L-Asp + L-Gln -> AMP + diphosphate + Asn + Glu
Source tissue: lymphoma cell line
Molecular weight: 70000 Da (gel filtration)
pH optimum: 8.2
Thermal stability: 45 °C (5 min, unstable)

Milman, H.A.; Cooney, D.A. Partial purification and properties of L-asparagine synthetase from mouse pancreas (1979), Biochem. J., 181, 51-59.
Organisms: Mus musculus
Substrates and products: ATP + L-Asp + L-Gln -> AMP + diphosphate + Asn + Glu (ir); enzyme has inherent glutaminase activity
Inhibitors (-): 2-Amino-4-arsonophenol hydrochloride; 5-Chloro-4-oxo-L-norvaline; 5-Diazo-4-oxo-L-norvaline; 6-diazo-5-oxo-L-norleucine; aminomalonic acid (competitive versus L-Asp); L-(alphaS,5S)-alpha-Amino-3-chloro-4,5-dihydroisoxazol-5-ylacetic acid (i.e. NSC-163501); L-Homoserine beta-adenylate (in the presence of 30 mM MgCl2); Maleimide; mouse pancreas contains a proteolytic inhibitor of L-Asn synthetase; Mucochloric acid; Zn2+ (ZnCl2)
Specific activity: 0.096 µmol/min/mg
Source tissue: pancreas
Stability: activity is markedly decreased by freezing for 7 days at -87°C in the presence of 1 mM dithiothreitol. Protection by 10 mM dithiothreitol
Purification: partial

Pfeiffer, N.E.; Mehlhaff, P.M.; Wylie, D.E.; Schuster, S.M. Monoclonal antibodies specific for bovine pancreatic asparagine synthetase (1986), J. Biol. Chem., 261, 1914-1919.
Organisms: Bos taurus
Substrates and products: ATP + L-Asp + L-Gln -> AMP + diphosphate + Asn + Glu
Specific activity: 0.395 µmol/min/mg
Source tissue: pancreas
Subunits: dimer (2 * 52500, possibly the enzyme population is heterogeneous with slight differences in subunit composition, SDS-PAGE after treatment with dimethyl suberimidate); monomer (1 * 52500, possibly the enzyme population is heterogeneous with slight differences in subunit composition, SDS-PAGE after treatment with dimethyl suberimidate)
Molecular weight: 52500 Da (1 * 52500, possibly the enzyme population is heterogeneous with slight differences in subunit composition, SDS-PAGE after treatment with dimethyl suberimidate); 52500 Da (2 * 52500, possibly the enzyme population is heterogeneous with slight differences in subunit composition, SDS-PAGE after treatment with dimethyl suberimidate)
Purification: immunoaffinity purification

Mehlhaff, P.M.; Luehr, C.A.; Schuster, S.M. Studies of the ammonia-dependent reaction of beef pancreatic asparagine synthetase (1985), Biochemistry, 24, 1104-1110.
Organisms: Bos taurus
Reaction and mechanism: ATP + L-aspartate + L-glutamine + H2O = AMP + diphosphate + L-asparagine + L-glutamate (NH4+ is bound to the enzyme followed by MgATP causing Asn release)
Substrates and products: ATP + L-Asp + L-Gln -> AMP + diphosphate + Asn + Glu; ATP + L-Asp + NH2OH -> AMP + diphosphate + beta-aspartylhydroxamate
Inhibitors (-): Asn
Source tissue: pancreas

Hongo, S.; Sato, T. Purification of rat liver asparagine synthetase by affinity chromatography on reactive blue 2-agarose (1981), Anal. Biochem., 114, 163-166.
Organisms: Rattus norvegicus
Substrates and products: ATP + L-Asp + L-Gln -> AMP + diphosphate + Asn + Glu
Specific activity: 0.57 µmol/min/mg
Source tissue: liver
Subunits: dimer (probably 2 * 62000, SDS-PAGE)
Molecular weight: 62000 Da (probably 2 * 62000, SDS-PAGE)

Gallagher, M.P.; Marshall, R.D. Micro assay method for determination of asparagine synthetase activity (1981), Biochem. Soc. Trans., 9, 579.
Organisms: Mus musculus
Substrates and products: ATP + L-Asp + L-Gln -> AMP + diphosphate + Asn + Glu
Source tissue: pancreas
Application: analysis (a rapid, inexpensive micro assay that can be adapted for large numbers of samples)

Hongo, S.; Matsumoto, T.; Sato, T. Purification and properties of asparagine synthetase from rat liver (1978), Biochim. Biophys. Acta, 522, 258-266.
Organisms: Rattus norvegicus
Substrates and products: ATP + L-Asp + L-Gln -> AMP + diphosphate + Asn + Glu
Metals and ions: Cl- (required, Km: 1.7 mM)
Inhibitors (-): ADP (weak); AMP (weak); Asn; Carbamoyl phosphate; CMP (weak); CTP; diphosphate; GDP (weak); GMP (weak); GTP; IMP (weak); iodoacetamide; ITP; NEM; nucleoside triphosphates (except ATP); p-chloromercuribenzoate; sulfhydryl reagents; UMP (weak); UTP
KM: 0.14 mM for ATP; 0.76 mM for L-Asp; 4.3 mM for L-Gln; 10 mM for NH4+
Source tissue: liver
Molecular weight: 110000 Da (gel filtration)
pH optimum: 7.4-7.6 (Gln-dependent activity)
pH stability: 8 (most stable around pH 8 at 4°C)
Thermal stability: a combination of L-Asp, ATP, and Mg2+ protects against heat inactivation

Sheng, S.; Moraga, D.A.; van Heeke, G.; Schuster, S.M. High-level expression of human asparagine synthetase and production of monoclonal antibodies for enzyme purification (1992), Protein Expr. Purif., 3, 337-346.
Organisms: Homo sapiens
Substrates and products: ATP + L-Asp + L-Gln -> AMP + diphosphate + Asn + Glu; ATP + L-Asp + NH3 -> AMP + diphosphate + Asn; enzyme has inherent glutaminase activity
Cloning: cloned into a 2 mΓΌ plasmid, pBS24.1GAS, suitable for replication in a Saccharomyces cerevisiae ciro strain AB116
Purification: one-step immunoaffinity purification

Ta, T.C.; MacDowall, F.D.H.; Faris, M.A. Asparagine synthetase from root nodules of alfalfa (1989), Biochem. Cell Biol., 67, 455-459.
Organisms: Medicago sativa
Natural substrates and products: Asn, the end product of the mass action of symbiotic NH4+ synthesis, is the principal N-transport-compound of many temperate legumes
Substrates and products: ATP + L-Asp + L-Gln -> AMP + diphosphate + Asn + Glu (the ratio of Gln- to NH4+-dependent activity is 2.5); ATP + L-Asp + NH3 -> AMP + diphosphate + Asn (the ratio of Gln-dependent to NH4+-dependent activity is 2.5)
KM: 0.16 mM for Gln; 2.7 mM for NH4+
Localisation: cytoplasm
Source tissue: root nodule
pH optimum: 7.8-8.2
Purification: partial

Scofield, M.A.; Lewis, W.S.; Schuster, S.M. Nucleotide sequence of Escherichia coli asnB and deduced amino acid sequence of asparagine synthetase B (1990), J. Biol. Chem., 265, 12895-12902.
Organisms: Escherichia coli
Protein: Asn synthetase B
Substrates and products: ATP + L-Asp + L-Gln -> AMP + diphosphate + Asn + Glu
Subunits: x * 62666, deduced from nucleotide sequence of the asnB gene
Molecular weight: 62666 Da (x * 62666, deduced from nucleotide sequence of the asnB gene)
Cloning: cloned into a temperature-sensitive low copy plasmid, pOU71

Parr, I.B.; Boehlein, S.K.; Dribben, A.B.; Schuster, S.M.; Richards, N.G.J. Mapping the Asp binding site of Escherichia coli asparagine synthetase B using substrate analogs (1996), J. Med. Chem., 39, 2367-2378.
Organisms: Escherichia coli
Protein: Asn synthetase B
Substrates and products: ATP + L-Asp + L-Gln -> AMP + diphosphate + Asn + Glu; enzyme is extremly selective, being able to discriminate between metabolites that have similar structures to Asp
Inhibitors (-): 5'-O-[p-(fluorosulfonyl)benzoyl]adenosine (covalently modifies the enzyme); aspartic acid analogs

Boehlein, S.K.; Rosa-Rodriguez, J.G.; Schuster, S.M.; Richards, N.G.J. Catalytic activity of the N-terminal domain of Escherichia coli asparagine synthetase B can be reengineered by single-point mutation (1997), J. Am. Chem. Soc., 119, 5785-5791.
Organisms: Escherichia coli
Protein: wild-type enzyme and mutant N74S; Asn synthetase B
Substrates and products: ATP + L-Asp + L-Gln -> AMP + diphosphate + Asn + Glu; the N74D As-B mutant exhibits very low glutaminase activity
Variants: N74D (replacement of the catalytically important residue Asn-74 by Asp, N74D, in the N-terminal domain of Escherichia coli Asn synthetase B confers nitrile hydratase activity upon the mutant enzyme. While wild-type As-B can efficiently catalyze the hydrolysis of Gln to Glu, the N74D As-B mutant exhibits very low glutaminase activity)

Van Heeke, G.; Schuster, S.M. The N-terminal cysteine of human asparagine synthetase is essential for glutamine-dependent activity (1989), J. Biol. Chem., 264, 19475-19477.
Organisms: Homo sapiens
Substrates and products: ATP + L-Asp + L-Gln -> AMP + diphosphate + Asn + Glu; ATP + L-Asp + NH3 -> AMP + diphosphate + Asn
Variants: the replacement of the N-terminal Cys by Ala results in the loss of the Gln-dependent Asn synthetase activity, while the NH4+-dependent activity remains unaffected
Cloning: mutant enzyme in which the N-terminal Cys is replaced by Ala is expressed in Saccharomyces

Sheng, S.; Moraga-Amador, D.A.; van Heeke, G.; Allison, R.D.; Richards, N.G.J.; Schuster, S.M. Glutamine inhibits the ammonia-dependent activities of two Cys-1 mutants of human asparagine synthetase through the formation of an abortive complex (1993), J. Biol. Chem., 268, 16771-16780.
Organisms: Homo sapiens
Substrates and products: ATP + L-Asp + L-Gln -> AMP + diphosphate + Asn + Glu; ATP + L-Asp + NH3 -> AMP + diphosphate + Asn
Inhibitors (-): Gln (0.4-2.0 mM, inhibits the ammonia-dependent production of Asn)
Variants: C1A (altering Cys-1 to either Ala or Ser eliminated the Gln-dependent activity, while only minimally affecting the kinetic properties of the NH4+-dependent reaction); C1S (altering Cys-1 to either Ala or Ser eliminated the Gln-dependent activity, while only minimally affecting the kinetic properties of the NH4+-dependent reaction)
Cloning: expression of several mutant enymes in Saccharomyces cerevisiae

Campaigne Larsen, M.; Schuster, S.M. The topology of the glutamine and ATP binding sites of human asparagine synthetase (1992), Arch. Biochem. Biophys., 299, 15-22.
Organisms: Homo sapiens
Substrates and products: ATP + L-Asp + L-Gln -> AMP + diphosphate + Asn + Glu
Inhibitors (-): 6-diazo-5-oxo-L-norleucine (loss of Gln-dependent reactions, but no effect on ATP binding as measured during amminoa-dependent Asn synthesis); 8-N3ATP (loss of NH4+-dependent Asn synthesis, but no effect on the glutaminase activity)
Stability: ATP protects from inactivation by UV irradiation in the presence of 8-N3ATP

Boehlein, S.K.; Schuster, S.M.; Richards, N.G.J. Glutamic acid gamma-monohydroxylamine are alternate substrates for Escherichia coli asparagine synthetase B (1996), Biochemistry, 35, 3031-3037.
Organisms: Escherichia coli
Protein: wild-type and mutant N74A
Substrates and products: ATP + L-Asp + L-Gln -> AMP + diphosphate + Asn + Glu; ATP + L-Asp + NH2OH -> AMP + diphosphate + beta-aspartylhydroxamate; L-Glutamic acid gamma-monohydroxamate + H2O -> Hydroxylamine + Glu
KM: 0.04 mM for L-Gln (mutant N74A); 0.09 mM for L-glutamic acid gamma-monohydroxamate (mutant N74A); 0.26 mM for L-glutamic acid gamma-monohydroxamate (wild-type enzyme); 0.69 mM for L-Gln (wild-type enzyme); 5.24 mM for Gln (mutant C99A); 11.5 mM for hydroxylamine (wild-type enzyme); 13 mM for NH4+ (mutant N74A); 15.7 mM for NH4+ (wild-type enzyme); 17.1 mM for hydroxylamine (mutant N74A)
kcat: 0.05 s-1 for L-Gln (mutant N74A); 0.1 s-1 for L-glutamic acid gamma-monohydroxamate (mutant N74A); 0.15 s-1 for L-glutamic acid gamma-monohydroxamate (wild-type); 0.59 s-1 for NH4+ (wild-type); 0.65 s-1 for NH4+ (mutant N74A); 1.01 s-1 for L-Gln (wild-type enzyme); 1.03 s-1 for hydroxylamine (wild-type enzyme); 1.17 s-1 for hydroxylamine (N74A mutant)
Variants: N74A (mutant N74A, in which Asn is replaced by Ala can also use NH2OH as an alternative substrate to NH4+ and catalyze the hydrolysis of L-glutamic acid gamma-monohydroxamate)

Boehlein, S.K.; Walworth, E.S.; Schuster, S.M. Identification of cysteine-523 in the asparatate binding site of Escherichia coli asparagine synthetase B (1997), Biochemistry, 36, 10168-10177.
Organisms: Escherichia coli
Substrates and products: ATP + L-Asp + L-Gln -> AMP + diphosphate + Asn + Glu
Inhibitors (-): 5'-O-[p-(fluorosulfonyl)benzoyl]adenosine (Cys523 is the key residue involved in the formation of the 5'-O-[p-(fluorosulfonyl)benzoyl]adenosine-induced disulfide bond, inactivation can be reversed by addition of dithiothreitol)
KM: 0.18 mM for ATP (wild-type); 0.2 mM for ATP (ATP, C386A mutant); 0.21 mM for ATP (C99A mutant); 0.24 mM for ATP (C523A mutant); 0.29 mM for ATP (C436A mutant and C514A mutant); 0.37 mM for Gln (C523A mutant); 0.39 mM for ATP (C168A mutant); 0.44 mM for ATP (C423A mutant); 0.51 mM for Gln (C386A mutant); 0.68 mM for Asp (wild-type enzyme); 0.69 mM for L-Gln (wild-type enzyme); 0.74 mM for Gln (C436 mutant); 0.77 mM for Gln (C423A mutant); 0.83 mM for Gln (C168A mutant); 0.85 mM for Asp (C436A mutant); 0.88 mM for Asp (C386A mutant); 0.92 mM for Gln (C514 mutant); 0.96 mM for Asp (C99A mutant); 1.68 mM for Asp (C168A mutant); 1.7 mM for Asp (C514A mutant); 1.91 mM for Asp (C423A mutant); 55.7 mM for Asp (C523A mutant)
kcat: 0.4 s-1 for Gln (C523A mutant); 0.52 s-1 for Asp (C523A mutant); 0.53 s-1 for ATP (C523A mutant); 0.69 s-1 for Gln (C386 mutant); 0.73 s-1 for Gln (C436 mutant); 0.74 s-1 for Gln (C514A mutant, Asp, C436A mutant); 0.77 s-1 for Asp (C386A mutant); 0.78 s-1 for ATP (C514A mutant); 0.79 s-1 for Asp (C514A mutant); 0.86 s-1 for Gln (C168 mutant); 0.87 s-1 for ATP (C386A mutant); 1.01 s-1 for L-Gln (wild-type enzyme); 1.05 s-1 for Asp (wild-type enzyme); 1.09 s-1 for Gln (C423A mutant); 1.1 s-1 for ATP (wild-type); 1.15 s-1 for ATP (C168A mutant); 1.17 s-1 for ATP (C99A mutant); 1.23 s-1 for Asp (C168A mutant); 1.31 s-1 for Gln (C99A mutant); 1.35 s-1 for Asp (C423A mutant); 1.37 s-1 for Asp (C99A mutant); 1.46 s-1 for ATP (C423A mutant)

Richards, N.G.J.; Schuster, S.M. An alternative mechanism for the nitrogen transfer reaction in Asparagine+ synthetase (1992), FEBS Lett., 313, 98-102.
Organisms: Escherichia coli
Protein: wild-type and mutant enzymes C99A, C168A, C386A, C423A, C436A, C514A, C523A
Reaction and mechanism: ATP + L-aspartate + L-glutamine + H2O = AMP + diphosphate + L-asparagine + L-glutamate (a model for the role of the catalytic triad in transferring nitrogen from Gln to Asp. An alternative catalytic mechanism is proposed, which obviates the participation of a histidine residue in the reaction)
Substrates and products: ATP + L-Asp + L-Gln -> AMP + diphosphate + Asn + Glu

Boehlein, S.K.; Richards, N.G.J.; Walworth, E.S.; Schuster, S.M. Arginine 30 and asparagine 74 have functional roles in the glutamine dependent activities of Escherichia coli Asparagine+ synthetase B (1994), J. Biol. Chem., 269, 26789-26795.
Organisms: Escherichia coli
Protein: wild-type and mutant enzymes R30A, R30K, N74A, N74Q, N79A
Substrates and products: ATP + L-Asp + L-Gln -> AMP + diphosphate + Asn + Glu; L-Glutamic acid gamma-monohydroxamate + H2O -> Hydroxylamine + Glu; enzyme has inherent glutaminase activity
KM: Km-values of mutant enzymes R30A, R30K, N74A, N74Q, and N79A; 0.26 mM for L-glutamic acid gamma-monohydroxamate (ATP, wild-type enzyme, Gln-dependent activity); 0.66 mM for Gln (wild-type enzyme); 0.85 mM for Asp (Asp, wild-type enzyme, Gln-dependent activity)
kcat: turnover-numbers of mutant enzymes R30A, R30K, N74A, N74Q, and N79A; 0.57 s-1 for Asp (wild-type); 0.59 s-1 for Gln (wild-type); 0.8 s-1 for ATP (wild-type)
Variants: N74X (overexpression of a series of mutant enzymes. Site-directed mutagenesis of Asn74 shows that this residue plays a role in catalysis of nitrogen transfer from Gln. Replacement of Arg-30 by an Ala residue yields a mutant enzyme for which the apparent Km for Gln is increased in the Gln-dependent synthesis of Asn. In addition ATP-dependent stimulation of the glutaminase activity is modified or completely eliminated when Arg-30 is replaced by other amino acids); R30A (overexpression of a series of mutant enzymes. Site-directed mutagenesis of Asn74 shows that this residue plays a role in catalysis of nitrogen transfer from Gln. Replacement of Arg-30 by an Ala residue yields a mutant enzyme for which the apparent Km for Gln is increased in the Gln-dependent synthesis of Asn. In addition ATP-dependent stimulation of the glutaminase activity is modified or completely eliminated when Arg-30 is replaced by other amino acids); R325A (a number of site-specific AS-B mutants. When Arg325 is replaced by Ala or Lys, the resulting mutant enzymes possess no detectable Asn synthetase activity. Mutation of Thr322 and Thr323 also produce enzymes with altered kinetic properties, suggesting that these Thr are involved in Asp binding and/or stabilization of intermediates en route to beta-aspartyl-AMP); R325L (a number of site-specific AS-B mutants. When Arg325 is replaced by Ala or Lys, the resulting mutant enzymes possess no detectable Asn synthetase activity. Mutation of Thr322 and Thr323 also produce enzymes with altered kinetic properties, suggesting that these Thr are involved in Asp binding and/or stabilization of intermediates en route to beta-aspartyl-AMP); T322X (a number of site-specific AS-B mutants. When Arg325 is replaced by Ala or Lys, the resulting mutant enzymes possess no detectable Asn synthetase activity. Mutation of Thr322 and Thr323 also produce enzymes with altered kinetic properties, suggesting that these Thr are involved in Asp binding and/or stabilization of intermediates en route to beta-aspartyl-AMP); T323X (a number of site-specific AS-B mutants. When Arg325 is replaced by Ala or Lys, the resulting mutant enzymes possess no detectable Asn synthetase activity. Mutation of Thr322 and Thr323 also produce enzymes with altered kinetic properties, suggesting that these Thr are involved in Asp binding and/or stabilization of intermediates en route to beta-aspartyl-AMP)

Boehlein, S.K.; Walworth, E.S.; Richards, N.G.J.; Schuster, S.M. Mutagenesis and chemical rescue indicate residues involved in beta-aspartyl-AMP formation by Escherichia coli asparagine synthetase B (1997), J. Biol. Chem., 272, 12384-12392.
Organisms: Escherichia coli
Protein: wild-type and mutant enzymes, E317A, E317Q, T318A, Y319A, Y319F, D320A, V321A, T322A, T322S, T322V, T322Y, T323A, T323I, T323L, T323S, T323V, R325A, R325K, T328S
Reaction and mechanism: ATP + L-aspartate + L-glutamine + H2O = AMP + diphosphate + L-asparagine + L-glutamate (Arg325 is involved in stabilization of a pentacovalent intermediate leading to the formation of beta-aspartyl-AMP)
Substrates and products: ATP + L-Asp + L-Gln -> AMP + diphosphate + Asn + Glu
KM: Km-values of a number of site-specific mutant enzymes
kcat: turnover-numbers of a number of site-specific AS-B mutant enzymes

Boehlein, S.K.; Richards, N.G.J.; Schuster, S.M. Glutamine-dependent nitrogen transfer in Escherichia coli asparagine synthetase B (1994), J. Biol. Chem., 269, 7450-7457.
Organisms: Escherichia coli
Protein: wild-type and mutant enzymes C1A, C1S, H29A , H80A, D33N, D33E, and A104H
Substrates and products: ATP + L-Asp + L-Gln -> AMP + diphosphate + Asn + Glu; CTP + L-Asp + L-Gln -> CMP + diphosphate + Asn + Glu (weak activity); dATP + L-Asp + L-Gln -> dAMP + diphosphate + Asn + Glu (utilized at a similar rate as ATP); dATP + L-Asp + NH3 -> dAMP + diphosphate + Asn (utilized at a similar rate as ATP); GTP + L-Asp + L-Gln -> GMP + diphosphate + Asn + Glu (15% of the activity relative to ATP); no activity with ITP or XTP; UTP + L-Asp + L-Gln -> UMP + diphosphate + Asn + Glu (weak activity)
Metals and ions: Co2+ (is the only divalent metal ion that can replace Mg2+ with 80% of the Mg2+-dependent AS-B activity activity with Gln and 52% of the Mg2+-dependent AS-B activity with NH4+); Mg2+ (highest stimulation of divalent metal ions)
Inhibitors (-): Gln (inhibitor of the NH4+-dependent reaction catalyzed by both the C1A and C1S mutants of AS-B)
KM: 0.53 mM for Asp (NH4+-dependent activity, wild-type); 0.66 mM for Gln (wild-type enzyme); 0.85 mM for Asp (Asp, wild-type enzyme, Gln-dependent activity); 17 mM for NH4+ (wild-type enzyme)
Variants: C1A (replacement of Cys1 by either Ala or Ser results in a loss of glutaminase activity and Gln-dependent activity, without any significant effect upon NH4+-dependent Asn synthesis. Kinetic parameters of the NH4+-dependent activity of H29A and H80A are unchanged with respect to wild-type AS-B, the apparent Km for Gln is increased by a factor of 4.5 in Gln-dependent Asn synthesis); C1S (replacement of Cys1 by either Ala or Ser results in a loss of glutaminase activity and Gln-dependent activity, without any significant effect upon NH4+-dependent Asn synthesis. Kinetic parameters of the NH4+-dependent activity of H29A and H80A are unchanged with respect to wild-type AS-B, the apparent Km for Gln is increased by a factor of 4.5 in Gln-dependent Asn synthesis)
pH optimum: 6.5-8
Cloning: and overexpression

Dembinski, E.; Wisniewska, I.; Zebrowski, J.; Raczynska-Bojanowska, K. Negative regulation of asparagine synthetase in the leaves of maize seedlings by light, benzyladenine and glucose (1996), Physiol. Plant., 96, 66-70.
Organisms: Zea mays
Natural substrates and products: possible involvement of the enzyme in the control of metabolic fluxes of carbon and nitrogen through assimilatory pathways
Substrates and products: ATP + L-Asp + L-Gln -> AMP + diphosphate + Asn + Glu
Source tissue: leaf (of seedlings)